guanosine deoxyribonucleotides de novo biosynthesis II (MetaCyc pathway; reactions matched in BKMS-react)

1. GDP + reduced thioredoxin = dGDP + oxidized thioredoxin + H2O
   enzyme: ribonucleoside-diphosphate reductase (EC 1.17.4.1) [Homo sapiens RRM1, RRM2B, RRM2; Mus musculus Rrm1, Rrm2b, Rrm2; Saccharomyces cerevisiae S288C RNR1, RNR2, RNR3, RNR4; Escherichia coli K-12 nrdA, nrdB, nrdE, nrdF; Arabidopsis thaliana RNR2B, RNR1, RNR2A, TSO2; Bacillus subtilis subsp. subtilis str. 168 nrdEB, nrdE, nrdF, yosP]; ribonucleoside-triphosphate reductase (thioredoxin) (EC 1.17.4.2)
   note: natural substrates, generic
   ids: KEGG R02019; MetaCyc GDPREDUCT-RXN; BRENDA BS287796
2. GTP + formate = dGTP + CO2 + H2O
   enzyme: ribonucleoside-triphosphate reductase (formate) (EC 1.1.98.6) [Escherichia coli K-12 nrdD]
   note: natural substrates
   ids: MetaCyc RXN0-746; BRENDA BS439595
3. dGDP + oxidized NrdH glutaredoxin-like protein + H2O = GDP + reduced NrdH glutaredoxin-like protein
   enzyme: ribonucleoside-diphosphate reductase (EC 1.17.4.1) [Homo sapiens RRM1, RRM2B, RRM2; Mus musculus Rrm1, Rrm2b, Rrm2; Saccharomyces cerevisiae S288C RNR1, RNR2, RNR3, RNR4; Escherichia coli K-12 nrdA, nrdB, nrdE, nrdF; Arabidopsis thaliana RNR2B, RNR1, RNR2A, TSO2; Bacillus subtilis subsp. subtilis str. 168 nrdEB, nrdE, nrdF, yosP]
   note: natural substrates, generic, protein
   ids: MetaCyc RXN0-748
4. ATP + dGDP = ADP + dGTP
   enzyme: nucleoside-diphosphate kinase (EC 2.7.4.6) [Homo sapiens CMPK2, AK1, AK4, AK5, AK7, AK8, AK9, CMPK1, NME6, NME1, NME2, NME3; Mus musculus Cmpk2, Ak1, Ak4, Ak5, Ak7, Ak8, Ak9, Cmpk1, Nme6, Nme1, Nme2, Nme3; Saccharomyces cerevisiae S288C YNK1; Escherichia coli K-12 ndk; Arabidopsis thaliana NDK1, NDPK2, NDPK3, NDK4, At1g17410; Bacillus subtilis subsp. subtilis str. 168 ndk]
   note: natural substrates
   ids: KEGG R01857; MetaCyc DGDPKIN-RXN; SABIO-RK 183; BRENDA BS358247
Gene names in square brackets are Swiss-Prot proteins with that EC number.